Category: Universal ribosomal protein uL24
Organism: Homo sapiens
Source: UniProt family, family

Members (3):
- MRPL24, RPL26, RPL26L1